Taxogenomic and Metabolic Insights into Marinobacterium ramblicola sp. nov., a New Slightly Halophilic Bacterium Isolated from Rambla Salada, Murcia
Taxogenomic and Metabolic Insights into Marinobacterium ramblicola sp. nov., a New Slightly Halophilic Bacterium Isolated from Rambla Salada, Murcia. Ana Durán-Viseras, et al. Microorganisms. 2021 Aug;9(8):1654. PMC8398569, F5

Metabolic reconstruction of strain D7T. Pathways included in color boxes from left to right: assimilatory sulfate reduction, acetate pathway, glycolysis, aromatic hydrocarbons’ degradation pathways, tricarboxilic acid cycle (TCA), ectoine biosynthesis and degradation pathways, nitrogen metabolism (dissimilatory nitrate reduction, denitrification and nitrogen fixation pathways), and glycine betaine biosynthesis and degradation pathways.
